Left side:
- N-hexadecanoyl-(4R)-hydroxysphinganine [N-hexadecanoylphytosphingosine]: CHEBI:65107; formula C34H69NO4, charge 0; SMILES CCCCCCCCCCCCCCCC(=O)N[C@@H](CO)[C@H](O)[C@H](O)CCCCCCCCCCCCCC
- H2O [water]: CHEBI:15377; formula H2O, charge 0; SMILES O
Right side:
- (4R)-hydroxysphinganine [phytosphingosine(1+)]: CHEBI:64124; formula C18H40NO3, charge 1; SMILES CCCCCCCCCCCCCC[C@@H](O)[C@@H](O)[C@@H]([NH3+])CO
- hexadecanoate: CHEBI:7896; formula C16H31O2, charge -1; SMILES CCCCCCCCCCCCCCCC(=O)[O-]
Reaction SMILES (left to right): CCCCCCCCCCCCCCCC(=O)N[C@@H](CO)[C@H](O)[C@H](O)CCCCCCCCCCCCCC.[H]O[H]>>CCCCCCCCCCCCCC[C@@H](O)[C@@H](O)[C@@H]([NH3+])CO.CCCCCCCCCCCCCCCC(=O)[O-]
Status: approved, chemically balanced.

Enzymes curated in Swiss-Prot (1 proteins, 1 organisms):
- Saccharomyces cerevisiae (strain ATCC 204508 / S288c) (Baker's yeast): YPC1, Alkaline ceramidase YPC1 (P38298; physiological direction left-to-right and right-to-left; experimental; PMID:10702247, PMID:10900202)

Literature: PMID:10702247, PMID:10900202

These participants make up RHEA:33755: N-hexadecanoyl-(4R)-hydroxysphinganine + H2O = (4R)-hydroxysphinganine + hexadecanoate
Specific form of: an N-acyl-(4R)-4-hydroxysphinganine + H2O = (4R)-hydroxysphinganine + a fatty acid (RHEA:33555)
